MNXR198037: germacrene C synthase

Reaction: diphosphate (MNXM11) + germacrene C (MNXM1371850) = (2E,6E)-farnesyl diphosphate (MNXM1363833)
Mass and charge balanced.
EC numbers: 4.2.3.60 (germacrene C synthase)

The same reaction in each source database:
- MetaCyc RXN-8561: (2E,6E)-farnesyl diphosphate => germacrene C + diphosphate
